3-dehydrocarnityl-CoA (cpd41424) in ModelSEED biochemistry

formula C28H44N8O18P3S, charge -3; SMILES CC(C)(COP(=O)([O-])OP(=O)([O-])OC[C@H]1O[C@@H](n2cnc3c(N)ncnc32)[C@H](O)[C@@H]1OP(=O)([O-])[O-])[C@@H](O)C(=O)NCCC(=O)NCCSC(=O)CC(=O)C[N+](C)(C)C; InChIKey QNOIWONXQXNHSB-SVHODSNWSA-K

MetaCyc CPD-25362; ChEBI 85404

Formed in:
- Acetyl-CoA + 3-Dehydrocarnitine <=> Acetate + 3-dehydrocarnityl-CoA (rxn52144)
Consumed in:
- CoA + 3-dehydrocarnityl-CoA <=> Acetyl-CoA + N,N,N-trimethylglycyl-CoA (rxn52145)